# Aclacinomycin Y
KEGG compound C18639

[Properties]
- Formula: C42H51NO15
- Exact mass: 809.3259
- Mol weight: 809.85

[Reactions]
- Aclacinomycin A + Oxygen <=> Aclacinomycin Y + Hydrogen peroxide (R09335, EC 1.3.3.14)

[Pathways]
- Biosynthesis of type II polyketide products (map01057)
- Biosynthesis of secondary metabolites (map01110)

[Classification]
- Lipids > PK  Polyketides > PK13 Aromatic polyketides > PK1305 Anthracyclinones

[Cross-references]
- CAS: 66789-14-8
- PubChem: 124489313
- KNApSAcK: C00018226
